K63 ubiquitination in immune signaling
K63 ubiquitination in immune signaling. Charitha Madiraju, et al. Trends Immunol. 2022 Feb;43(2):148-162. PMC8755460, F3

Ubiquitination signaling pathways in innate and adaptive immunity.The black arrows indicate stimulation of a pathway and the red arrows denote either inhibition or functional implications due to inhibition. The small red ovals attached to proteins are K63-linked ubiquitin chains. Membrane Toll-like receptors (TLRs) and cytokine receptors [including canonical tumor necrosis factor (TNF) receptors] activate ubiquitinated TNF receptor-associated factor 2/6 (TRAF2/6) pathways to stimulate cytokine and interferon (IFN) production. Single-strand (ss)RNA, double-strand (ds)RNA and mitochondrial (mt)DNA activate cytosolic receptors that are also controlled by ubiquitination. Stimulator of interferon genes (STING) is an intermediate for activation of downstream IFN-activating genes, IFN regulatory factor 3/7 (IRF3/7) by retinoic acid inducible gene-I (RIG-I), mitochondrial antiviral-signaling protein (MAVS), melanoma differentiation-associated protein 5 (MDA-5) through TANK-binding kinase 1 (TBK1), cyclic GMP-AMP (cGAMP) sensing dsRNA. K63 ubiquitination of SHANK-associated RH domain interacting protein in postsynaptic density (SHARPIN) and Casitas B-lineage Lymphoma-b (CBL-B) promotes regulatory T cell (Treg) lineage commitment and deficiency in K63-ubiquitinated SHARPIN or CBL-B stimulates helper T cell (TH) 1 and TH17 inflammatory responses. K63 ubiquitination of NOD-, LRR-, and pyrin domain-containing protein 3 (NLRP3) has a role in the activation of the inflammasome. Nod-like receptor card domain 3 (NLRC3) blocks both STING activation and TNF receptor-associated factor 6 (TRAF6) activation. NLRC5 and NLRX1 inhibit IKK activation, enhancement of nuclear factor KappaB (NF-κB) and inflammation signaling by TLRs. NLRP12 negatively regulates non-canonical NF-κB pathway. NLRC5, NLRX1, and NLRP12 negatively regulate RIG-induced antiviral immune responses. Inhibition of NF-κB, RIG-I, and MDA-5 signaling (by ssRNA) is blocked when NLRC5 is K63-ubiquitinated.

Candidate Homo sapiens genes, from OCR of the figure and alias matching: TRAF2, TRAF6, NLRC5, NLRX1, IRF7, RIPK1, TRAF3, CGAS, IRF3, MAVS, TBK1, NLRP12, NLRC3, NLRP3, FOXP3, SHARPIN, BCR
Candidate Mus musculus genes, from OCR of the figure and alias matching: Traf2, Traf6, Tlr3, Nlrc5, Nlrx1, Irf7, Ripk1, Traf3, Cgas, Irf3, Mavs, Tbk1, Nlrp12, Nlrc3, Nlrp3, Foxp3, Sharpin, Bcr
